Pathway figure: NAD+ and NMN biosynthesis in yeast cells
Paper: Role and Potential Mechanisms of Nicotinamide Mononucleotide in Aging. Sajid Ur Rahman, et al. Aging Dis. 2024 Apr 1;15(2). PMC10917541, F1

Caption: NAD+ and NMN biosynthesis in yeast cells. NAD+ can be synthesized by three pathways: NA/NAM salvage pathways, tryptophan de novo synthesis, and NR-mediated synthesis. Nicotinic acid biosynthesis proteins (Bna 2, 7, 4, 5, 1) are involved in the spontaneous cyclization that leads to the formation of quinolinic acid and NaMN in the tryptophan de novo synthesis pathway. However, this pathway is likely inactive when NAD+ levels are sufficient. In the NA/NAM salvage pathway, NaMN is produced from NA, which ultimately results in the formation of NaAD. The conversion of NaAD to NAD+ is facilitated by Nma1, Nma2, and Qns1. In the NR-mediated NAD+ biosynthesis pathway, NR is first transformed into NMN by the enzyme Nrk1. NMN is then used by the enzymes Nma1, Nma2, and Pof1 to synthesize NAD+. Generally, the Nrk1-dependent and Urh1/Pnp1-mediated routes assimilate NR and utilize exogenous NR made from NMN by the nucleotidase actions of Sdt1and Isn1 in the cytosol. For NMN, rate-limiting enzyme, nicotinamide phosphoribo-syltransferase, converts nicotinamide into NMN. NR kinase (NRK)-mediated phosphorylation is also used to synthesize NMN from NR. NaMN, Nicotinic acid mononucleotide; NA, Nicotinic acid; NR, Nicotinamide riboside; NaAD, Nicotinic acid adenine dinucleotide; NAD, Nicotinamide adenine dinucleotide; NMN, Nicotinamide mononucleotide; Nma, nicotinamide mononucleotide adenylyltransferase; Qns1, Glutamine (Q)-dependent NAD synthetase; NAM, Nicotinamide; Nrt1, Nitrate transporter 1; Urh1, URidine Hydrolase 1; Pnp1, Purine nucleoside phosphorylase; Pnc1, Pyrazinamidase and Nicotinamidase; NAMPT, Nicotinamide phosphoribosyltransferase; Sir2, Silent information regulator 2
